PerR regulon
Desulfovibrio vulgaris str. Miyazaki F, RegPrecise 3

Biological process: Peroxide stress response
Regulator family: FUR
Regulator locus tag: DvMF_2366
Regulog: PerR - Desulfovibrionales
Regulator type: Transcription factor
Regulation mode: repressor
Size: 3 genes in 3 operons
Method: comparative genomics reconstruction; positions are relative to the first gene's start codon

Regulated operons:
- perR. Site: AACAGTAATCATTACCAAT at -35 (score 5.2). Genes: perR (DvMF_2366): Peroxide stress regulator PerR, FUR family.
- rbr2. Site: AACAGGAATTGTTCCTGAC at -57 (score 5.2). Genes: rbr2 (DvMF_3175): Rubrerythrin.
- DvMF_2834. Site: AATGGTAATTGTTACTGTG at -252 (score 4.8). Genes: DvMF_2834: conserved hypothetical protein.
